xyloglucan degradation locus of Bacteroides uniformis ATCC 8492 (PUL0680)

Experimentally studied polysaccharide utilization locus (dbCAN-PUL).
Substrate: xyloglucan
Direction: degradation
Organism: Bacteroides uniformis ATCC 8492
Genome: NZ_DS362248.1, 13508-46981
Loci: BACUNI_RS15325-BACUNI_RS15390 (BACUNI_03795-BACUNI_03810)
Evidence: gene deletion mutant and growth assay, clone and expression, qRT-PCR, high performance anion exchange chromatography, crystallization, recombinant protein expression
PMID: 34995484+34731054
CAZyme families: CE20|GH43_16|CBM6,GH2,GH29,GH2|GH2,GH31_4,GH42,GH43_33,GH5_4,GH97

Genes in order:

BACUNI_RS15325, 1-1104 (+): CAZyme, GH43_33
BACUNI_RS15330, 1186-3183 (-): CAZyme, GH2
BACUNI_RS15335, 3428-7438 (+): transcription factor, HTH_AraC,HTH_AraC,DBD-SUPERFAMILY + 0036286,DBD-SUPERFAMILY + 0035607
BACUNI_RS15340, 7558-10734 (+): transporter, TC 1.B.14.6.1
BACUNI_RS15345, 10778-12400 (+): RagB/SusD family nutrient uptake outer membrane protein
BACUNI_RS15350, 12441-13898 (+): glycan-binding surface protein
BACUNI_RS15355, 14029-15462 (+): CAZyme, GH5_4
BACUNI_RS15360, 15494-17566 (+): CAZyme, GH97
BACUNI_RS15365, 17563-21288 (+): CAZyme, GH2 + GH2
BACUNI_RS15370, 21315-23375 (+): CAZyme, GH42
BACUNI_RS15375, 23398-26505 (+): CAZyme, GH2
BACUNI_RS15380, 26563-28179 (+): CAZyme, GH29
BACUNI_RS15385, 28194-30584 (+): CAZyme, GH31_4
BACUNI_RS15390, 30634-33474 (+): CAZyme, CE20 + GH43_16 + CBM6
BACUNI_RS20440, 33474-33474 (+): hypothetical protein